Atg5/12/16 (Atg5-Atg12-Atg16)
Signalling relations curated in SPIKE. Organism: Homo sapiens.

Complex with members: Atg5/12, ATG16L1
Upstream: WDFY3 activates (+) Atg5/12/16 by physical interaction, acting on ATG12 [Filimonenko 2010, PMID 20417604]
Downstream: Atg5/12/16 activates (+) Autophagosome by physical interaction. The interaction is via Atg16 [Fujita 2008, PMID 18321988] [Mizushima 2003, PMID 12665549]
Interacts with: Isolation Membrane [PMID 19910472, 20639694]